Relations of Homo sapiens HGF in Comparative Toxicogenomics Database, through Pathway Commons
Pathway Commons computed the links between genes from records about chemicals. Many just mean that two genes share a chemical or a treatment in the cited papers.

HGF changes the state of AKT1 [PMID 1374684, 1381348, 2466336, 2833705, 7543144, 7624799 and 116 more]; ALK [PMID 1374684, 1381348, 2466336, 2833705, 7543144, 7624799 and 117 more]; CASP3 [PMID 31313457]; CASP7 [PMID 31313457]; CASP9 [PMID 31313457]; CRKL [PMID 22683780]; GAB1 [PMID 1374684, 1381348, 2466336, 2833705, 7543144, 7624799 and 116 more]; JUN; MAPK1 [PMID 10871282, 11046147, 11118451, 11948414, 22553343, 22683780 and 1 more]; MAPK3 [PMID 10871282, 11046147, 11118451, 11948414, 22553343, 22683780 and 1 more]; MAPK8 [PMID 9487126, 10618718, 11146548, 15757900, 31313457]; MET [PMID 1655790, 7513258, 7708691, 8208547, 8302603, 16113677 and 2 more]; PTK2 [PMID 7529876, 16782899, 17574028, 20802513, 24480479]; STAT3 [PMID 9440692, 11803465, 15838885, 16407846, 17967179, 18779368 and 1 more].
HGF controls expression of A2M [PMID 34480604]; ABCC1 [PMID 34480604]; ACSL5 [PMID 34480604]; ACTN2 [PMID 34480604]; AFP [PMID 34480604]; ALB [PMID 34480604]; ALDOA [PMID 34480604]; AMHR2 [PMID 34480604]; ANXA1 [PMID 34480604]; APOA1 [PMID 34480604]; ASCL1 [PMID 34480604]; ATG5; BAX [PMID 31313457]; BCL2L1 [PMID 31313457]; BIK [PMID 31313457]; BMP5 [PMID 34480604]; CD44; CDC20 [PMID 34480604]; CDH1; CDH10 [PMID 34480604]; CEACAM6 [PMID 34480604]; CFTR; CIDEC [PMID 34480604]; COL3A1 [PMID 34480604]; CRYAB [PMID 34480604].
HGF controls expression of CYP24A1 [PMID 34480604]; CYP26B1 [PMID 34480604]; CYP3A5 [PMID 34480604]; DCC [PMID 34480604]; DCN [PMID 34480604]; DCX [PMID 34480604]; DHRS9 [PMID 34480604]; DNAJB1 [PMID 34480604]; EBF3 [PMID 34480604]; ECSCR [PMID 34480604]; EGLN3 [PMID 34480604]; ELAVL3 [PMID 34480604]; ELAVL4 [PMID 34480604]; EMX2 [PMID 34480604]; ESRG [PMID 34480604]; FABP1 [PMID 34480604]; FAH [PMID 34480604]; FBXO32 [PMID 34480604]; FGB [PMID 34480604]; FGF7 [PMID 34480604]; FGG [PMID 34480604]; FLRT3 [PMID 34480604]; FLT1 [PMID 34480604]; FOXD3 [PMID 34480604]; FOXG1 [PMID 34480604].
HGF controls expression of GADD45A [PMID 34480604]; GATA6 [PMID 34480604]; GCLM [PMID 34480604]; GPR183 [PMID 34480604]; GPX2 [PMID 34480604]; GRIA2 [PMID 34480604]; GRIA3 [PMID 34480604]; GSTA1 [PMID 34480604]; GSTA2 [PMID 34480604]; GSTO1 [PMID 34480604]; GSTP1 [PMID 34480604]; GUCY1A1 [PMID 34480604]; H2BC14 [PMID 34480604]; HAND2 [PMID 34480604]; HAVCR1 [PMID 34480604]; HES5 [PMID 34480604]; HMGCS2 [PMID 34480604]; HOXA2 [PMID 34480604]; HOXB3 [PMID 34480604]; HOXD4 [PMID 34480604]; HOXD8 [PMID 34480604]; HSD3B1 [PMID 34480604]; IGFBP7 [PMID 34480604]; IL1R1 [PMID 34480604]; ISL1 [PMID 34480604].
HGF controls expression of KEAP1 [PMID 34480604]; KRT19; KRT6A [PMID 34480604]; LCK [PMID 34480604]; LEF1 [PMID 34480604]; LUM [PMID 34480604]; MAFG [PMID 34480604]; MET; MLIP [PMID 34480604]; MMP1 [PMID 34480604]; MMP2; MMP9 [PMID 34861243]; MPZL1 [PMID 34480604]; MYL4 [PMID 34480604]; NQO1 [PMID 34480604]; NR2F1 [PMID 34480604]; NR2F2 [PMID 34480604]; OLIG2 [PMID 34480604]; OTX2 [PMID 34480604]; PARP1 [PMID 31313457]; PDE1A [PMID 34480604]; PLN [PMID 34480604]; POU5F1 [PMID 34480604]; RBM20 [PMID 34480604]; RRAD [PMID 34480604].
HGF controls expression of SCARB1 [PMID 34480604]; SCN2A [PMID 34480604]; SEMA3C [PMID 34480604]; SERPINA1 [PMID 34480604]; SFRP2 [PMID 34480604]; SH3BP5 [PMID 34480604]; SLCO2B1 [PMID 34480604]; SNAI1; SOX1 [PMID 34480604]; SOX2 [PMID 34480604]; SPTSSB [PMID 34480604]; SQSTM1 [PMID 34480604]; SRXN1 [PMID 34480604]; STMN2 [PMID 34480604]; TBX2 [PMID 34480604]; TF [PMID 34480604]; TFAP2A [PMID 34480604]; TM4SF4 [PMID 34480604]; TTR [PMID 34480604]; TXNRD1 [PMID 34480604]; UGT2A3 [PMID 34480604]; VCAM1 [PMID 34480604]; VGLL1 [PMID 34480604]; VIM; VTN [PMID 34480604].
HGF controls expression of ZFAND2A [PMID 34480604].
HGF has its expression controlled by FGFR1; NOG [PMID 27188386]; PPARG [PMID 29408570]; S1PR1 [PMID 19349368]; TGFB1 [PMID 15802798]; VEGFA.
HGF has its state changed by ALDH1A1 [PMID 11223164, 17170094, 27793605]; ALDH1A2 [PMID 10862743, 11223164, 12547725, 16166285, 16368932, 16818722 and 5 more]; ALDH1A3 [PMID 11223164, 16207763, 16836633, 17170094, 17473173, 17526768 and 2 more]; CYP26A1 [PMID 11223164, 17170094, 18059332]; CYP26B1 [PMID 11223164, 17170094, 29379198]; HCAR2 [PMID 11223164, 16386710, 17170094]; HCAR3 [PMID 11223164, 16386710, 17170094]; HMOX1 [PMID 11223164, 17170094, 21660147]; PPARG [PMID 11223164, 17170094]; PTGDS [PMID 11223164, 16386710, 17170094]; PTGS1 [PMID 11223164, 16386710, 17170094]; RDH10 [PMID 11223164, 16982809, 17170094]; SDR16C5 [PMID 11223164, 17170094, 27793605].
HGF is affected by (-)-epigallocatechin 3-gallate [PMID 19244381]; 17beta-estradiol [PMID 17404688, 20660070]; 2,2',4,4'-Tetrabromodiphenyl ether [PMID 31675489]; 2,3,7,8-tetrachlorodibenzodioxine [PMID 22298810, 34747641]; 2,4,6-tribromophenol [PMID 31675489]; 2-(2-amino-3-methoxyphenyl)chromen-4-one [PMID 11981761, 15613483]; 3,3',4,4',5-pentachlorobiphenyl [PMID 21703328, 37080397]; 4-hydroxynon-2-enal [PMID 12419474]; 5-azacytidine [PMID 19194470]; 5-fluorouracil [PMID 24737281]; 9-cis-retinoic acid [PMID 11223164, 16192631]; Arsenic [PMID 11134558, 25304211]; Arsenic Trioxide [PMID 15761015, 18414637]; DDT [PMID 25014179]; Dictamnine [PMID 34861243]; GW 9662 [PMID 29408570]; Glyphosate [PMID 31295307]; N(alpha)-methyl-L-tryptophan [PMID 31054353]; N-acetyl-L-cysteine [PMID 16757516]; NS-398 [PMID 10807402, 11981761]; NSC 23766 [PMID 36009428]; PD-166866 [PMID 15121739, 15522930, 15773903]; PD173074 [PMID 22683780, 27794399]; Resveratrol [PMID 15280659]; Rosiglitazone [PMID 29408570].
HGF is affected by S-(1,2-dichlorovinyl)-L-cysteine [PMID 35811015]; SU5402 [PMID 12421715, 12704805, 15255957, 15298682, 15631803, 15936332 and 6 more]; Securinine [PMID 32662633]; Silver [PMID 26551752]; Trolox [PMID 16757516]; Vanadium [PMID 19000753]; acetylsalicylic acid [PMID 11981761]; actinomycin D [PMID 29408570]; all-trans-retinoic acid [PMID 9932610, 11223164, 16051641, 17170094]; arotinoid acid [PMID 11223164]; asbestos [PMID 25162674]; atazanavir sulfate [PMID 33819548]; benzo[a]pyrene [PMID 27901495]; benzo[e]pyrene [PMID 30157460]; berberine [PMID 29408570]; bisphenol A [PMID 31675489]; chenodeoxycholic acid [PMID 15802798, 33819548]; cisplatin [PMID 30871063]; clothianidin [PMID 31626844]; cortisol [PMID 1459995]; crizotinib [PMID 22683780]; curcumin [PMID 23555722]; cyclosporin A [PMID 15250830, 33631201, 33819548]; deoxycholic acid [PMID 15802798, 33819548]; dexamethasone [PMID 1459995, 15802798, 34464682].
HGF is affected by dioxygen [PMID 20880076, 26516004]; disodium selenite [PMID 16757516, 18175754]; divanadium pentaoxide [PMID 17459161]; dorsomorphin [PMID 27188386]; doxorubicin [PMID 29803840]; efavirenz [PMID 21619898]; entinostat [PMID 27188386]; etodolac [PMID 10807402]; genistein [PMID 22228119]; glycochenodeoxycholic acid [PMID 15802798, 33819548]; glycocholic acid [PMID 33819548]; glycodeoxycholic acid [PMID 33819548]; heparin [PMID 9083085, 18243369]; hydrogen peroxide [PMID 12419474]; isotretinoin [PMID 11223164]; kaempferol [PMID 19244381]; lipopolysaccharide [PMID 12057914, 35811015, 35953652]; melphalan [PMID 22363485]; methapyrilene [PMID 30157460]; myricetin [PMID 19244381]; nefazodone [PMID 33819548]; nevirapine [PMID 21619898]; nifedipine [PMID 15071489]; oxilofrine [PMID 20643105]; paracetamol [PMID 33819548].
HGF is affected by perfluorodecanoic acid [PMID 32916415]; perfluorohexanesulfonic acid [PMID 32916415]; perfluorononanoic acid [PMID 32916415]; perfluorooctane-1-sulfonic acid [PMID 19162173, 32916415, 36864359]; perfluorooctanoic acid [PMID 22414604, 32916415, 37302725]; perfluoroundecanoic acid [PMID 32916415]; phorbol 13-acetate 12-myristate [PMID 15802798]; ponatinib [PMID 19878872, 21561767, 22238366]; progesterone [PMID 17404688, 20660070]; propofol [PMID 35953652]; quercetin [PMID 19244381, 25971889]; quercitrin [PMID 25193878]; raloxifene hydrochloride [PMID 16497877]; rofecoxib [PMID 17070997]; roxarsone [PMID 18414637]; sevoflurane [PMID 35953652]; sodium arsenite [PMID 16876216, 19349368]; sphingosine 1-phosphate [PMID 19349368]; sulfasalazine [PMID 12745093]; sulindac sulfide [PMID 10807402]; taurochenodeoxycholic acid [PMID 15802798]; thalidomide [PMID 15939924, 17557286]; trichostatin A [PMID 24935251, 26238599, 26272509, 27188386]; urea [PMID 16000000]; ursodeoxycholic acid [PMID 15802798].
HGF is affected by valproic acid [PMID 23179753, 24383497, 24935251, 25979313, 26238599, 26272509 and 2 more]; vorinostat [PMID 27188386].
HGF is in a complex with MET [PMID 15161915].